MNXR109108: R04775

Reaction: L-selenomethionine = Selenomethionine Se-oxide
Not balanced or not checked.
Compounds:
- L-selenomethionine (MNXM1676; chebi:62621), C5H11NO2Se, charge 0, SMILES C[Se]CC[C@H]([NH3+])C(=O)[O-]
- Selenomethionine Se-oxide (MNXM740529; keggC:C05708), C5H11NO3Se, charge 0, SMILES C[Se](=O)CC[C@H](N)C(=O)O

The same reaction in each source database:
- KEGG R04775: L-Selenomethionine <=> Selenomethionine Se-oxide
- ModelSEED rxn03266 (R04775): Selenomethionine = Selenomethionine se-oxide
